MNXR150508: 2-chloroethanol:cytochrome c oxidoreductase

Reaction: chloroacetaldehyde + 2 Ferrocytochrome cL = 2-chloroethanol + 2 an oxidized cytochrome cL
Not balanced or not checked.
EC numbers: 1.1.2.7 (methanol dehydrogenase (cytochrome c))

The same reaction in each source database:
- KEGG R09128 (2-chloroethanol:cytochrome c oxidoreductase): 2-Chloroethanol + 2 Ferricytochrome cL <=> Chloroacetaldehyde + 2 Ferrocytochrome cL + 2 H+
